A compound

Properties:
  Formula: C20H34O2
  Exact mass: 306.2559
  Mol weight: 306.48

Classification:
  Phytochemical compounds > Terpenoids > Diterpenoids (C20) > Cembrenes

This compound is 2,7,11-Cembratrien-4,6-diol.
KEGG compound C09072

Cross-references:
  CAS: 57605-80-8
  PubChem: 11264
  KNApSAcK: C00000316
  NIKKAJI: J148.814G
